# ENO1
Type: protein
Organism: Homo sapiens
Identifier: P06733
Protein name: Alpha-enolase

Curated causal relations that act on it:
1. SRC (Proto-oncogene tyrosine-protein kinase Src) up-regulates ENO1 by phosphorylation at Tyr44 (SGASTGIyEALELRD).
  Evidence (PMID 24841372; Homo sapiens): The present finding suggested that the tyrosine residue at position 44 in chicken alpha-enolase is the phosphorylation site by the tyrosine kinase. Our data suggest that eno1 was upregulated by caga protein through activating the src and mek/erk signal pathways
  Evidence (PMID 7629021; Homo sapiens): The present finding suggested that the tyrosine residue at position 44 in chicken alpha-enolase is the phosphorylation site by the tyrosine kinase. Our data suggest that eno1 was upregulated by caga protein through activating the src and mek/erk signal pathways
2. MYC (Myc proto-oncogene protein) up-regulates the quantity of ENO1 by transcriptional regulation.
  Evidence (PMID 10823814; Rattus norvegicus): C-Myc directly transactivates genes encoding GLUT1, phosphofructokinase, and enolase and increases glucose uptake in Rat1 fibroblasts. Nuclear run-on studies confirmed that the GLUT1 transcriptional rate is elevated by c-Myc. Our findings suggest that overexpression of the c-Myc oncoprotein deregulates glycolysis through the activation of several components of the glucose metabolic pathway.
3. ULK1 (Serine/threonine-protein kinase ULK1) down-regulates the activity of ENO1 by phosphorylation at Ser282 (QLADLYKsFIKDYPV), Ser115 (ANAILGVsLAVCKAG).
  Evidence (PMID 27153534; Homo sapiens, HEK-293 cell; done): Here, we demonstrate that, during deprivation of amino acid and growth factors, ULK1/2 directly phosphorylate key glycolytic enzymes including hexokinase (HK), phosphofructokinase 1 (PFK1), enolase 1 (ENO1), and the gluconeogenic enzyme fructose-1,6-bisphosphatase (FBP1).Phosphorylation of these enzymes leads to enhanced HK activity to sustain glucose uptake but reduced activity of FBP1 to block the gluconeogenic route and reduced activity of PFK1 and ENO1 to moderate drop of glucose-6-phosphate and to repartition more carbon flux to pentose phosphate pathway (PPP), maintaining cellular energy and redox homeostasis at cellular and organismal levels.Similar results were also obtained using ULK2 as the kinase (data not shown).
4. ULK2 (Serine/threonine-protein kinase ULK2) down-regulates the activity of ENO1 by phosphorylation at Ser282 (QLADLYKsFIKDYPV), Ser115 (ANAILGVsLAVCKAG).
  Evidence (PMID 27153534; Homo sapiens, HEK-293 cell; done): Here, we demonstrate that, during deprivation of amino acid and growth factors, ULK1/2 directly phosphorylate key glycolytic enzymes including hexokinase (HK), phosphofructokinase 1 (PFK1), enolase 1 (ENO1), and the gluconeogenic enzyme fructose-1,6-bisphosphatase (FBP1).Phosphorylation of these enzymes leads to enhanced HK activity to sustain glucose uptake but reduced activity of FBP1 to block the gluconeogenic route and reduced activity of PFK1 and ENO1 to moderate drop of glucose-6-phosphate and to repartition more carbon flux to pentose phosphate pathway (PPP), maintaining cellular energy and redox homeostasis at cellular and organismal levels.Similar results were also obtained using ULK2 as the kinase (data not shown).